nonylphenol
Pimephales promelas, Comparative Toxicogenomics Database, MeSH C025256

Nonylphenol results in increased activity of protein:
- ESR1 (PMID 24689804)
